Pathway figure: A model of adiponectin-induced subcellular translocation of LKB1 in muscle cells
Paper: APPL1 Mediates Adiponectin-Induced LKB1 Cytosolic Localization Through the PP2A-PKCζ Signaling Pathway. Sathyaseelan S. Deepa, et al. Mol Endocrinol. 2011 Oct;25(10):1773-1785. PMC3182423, F7
Possible Homo sapiens genes, matched automatically to the figure's text: ADIPOR1, PTPA, PRKCZ, STK11, PRKAA1, PRKAA2, PRKAB1, PRKAB2, PRKAG1, PRKAG2, PRKAG3

Caption: A model of adiponectin-induced subcellular translocation of LKB1 in muscle cells. A, Under basal conditions, PP2A is inactive and dissociated from APPL1, leading to activation of PKCζ in cytosol. The activated PKCζ phosphorylates LKB1 at Ser307, which promotes LKB1 transporting into the nuclei. B, Adiponectin stimulation induces recruitment of both PP2A and PKCζ onto APPL1, leading to activation of PP2A and subsequent dephosphorylation of PKCζ by PP2A. The inactivated PKCζ then results in less phosphorylation of LKB1 at Ser307 and an accumulation of LKB1 in the cytosol, which leads to the binding of LKB1 with APPL1 and activation of AMPK. A hypothetical nuclear phosphatase (X) may also contribute to LKB1 cytosolic translocation in response to adiponectin or metformin response. AdipoR, Adiponectin receptor.
